Automatic matches of the figure's words to Homo sapiens gene names (unchecked): BID, BIK, BAX

Caption: Proteasome inhibition acts through multiple mechanisms to induce cell apoptosis. Proteasome inhibition leads to NF-κB deactivation, thereby downregulating multiple pro-neoplastic pathways associated with cell proliferation, invasion, metastasis, and angiogenesis. Inhibition of proteasome activates the JNK signaling pathway and results in programmed cell death via caspase 3 and 7. Additionally, proteasome inhibition can indirectly cause apoptosis by preventing the degradation of pro-apoptotic family proteins such as BAX, BID, BIK, and BIM as well as NOXA. Inhibition of proteasome prevents the degradation of ubiquitinated proteins, which can increase endoplasmic reticulum (ER) stress and activate the UPR, cell cycle arrest, and subsequent apoptosis. Figure created with BioRender.com
Paper: Small molecules in targeted cancer therapy: advances, challenges, and future perspectives. Lei Zhong, et al. Signal Transduct Target Ther. 2021;6:201. PMC8165101, F6
Pathway figure: Small molecules in targeted cancer therapy: advances, challenges, and future perspectives
